Recon 2: Transport, extracellular (part 3 of 11)
Organism: Homo sapiens
1550 reactions and 255 genes.

- L-argininium(1+) [extracellular space] + L-valine [cytosol] → L-argininium(1+) [cytosol] + L-valine [extracellular space]. Amino Acid-Polyamine-Organocation (APC) TCDB:2.A.3.8.15, encoded by SLC7A9. PMID 14770309, 14770310.
- H+ [extracellular space] + L-alanine [extracellular space] + L-argininium(1+) [cytosol] → H+ [cytosol] + L-alanine [cytosol] + L-argininium(1+) [extracellular space]. transport of Alanine by y+LAT1 or y+LAT2 with co-transporter of h in small intestine and kidney, encoded by (SLC7A7 or SLC7A6) and (SLC3A2). PMID 11546643, 18195088. y+LAT1 and y+LAT2 transporters requires CD98 for sequesterization to the plasma membrane. Acts as an amino acid exchanger, with influx of neutral aminoa acids and efflux of cationic amino acid, requires Na+ for optimal activity. Can also operate with H+ in absence of Na+ (PMID: 11546643).
- L-threonine [cytosol] + L-argininium(1+) [extracellular space] → L-threonine [extracellular space] + L-argininium(1+) [cytosol]. Amino Acid-Polyamine-Organocation (APC) TCDB:2.A.3.8.15, encoded by SLC7A9. PMID 14770309, 14770310.
- H+ [extracellular space] + L-glutamine [extracellular space] + L-argininium(1+) [cytosol] → H+ [cytosol] + L-glutamine [cytosol] + L-argininium(1+) [extracellular space]. transport of Glutamine by y+LAT1 or y+LAT2 with co-transporter of h in small intestine and kidney, encoded by (SLC7A7 or SLC7A6) and (SLC3A2). PMID 11546643, 18195088. y+LAT1 and y+LAT2 transporters requires CD98 for sequesterization to the plasma membrane. Acts as an amino acid exchanger, with influx of neutral aminoa acids and efflux of cationic amino acid, requires Na+ for optimal activity. Can also operate with H+ in absence of Na+ (PMID: 11546643).
- L-argininium(1+) [extracellular space] + L-homoserine [cytosol] → L-argininium(1+) [cytosol] + L-homoserine [extracellular space]. Amino Acid-Polyamine-Organocation (APC) TCDB:2.A.3.8.15, encoded by SLC7A9. PMID 14770309, 14770310.
- Sodium [extracellular space] + L-argininium(1+) [cytosol] + L-histidine [extracellular space] → Sodium [cytosol] + L-argininium(1+) [extracellular space] + L-histidine [cytosol]. Transport of L-Histidine by y+LAT1 or y+LAT2 transporters in small intestine and kidney, encoded by (SLC7A7 or SLC7A6) and (SLC3A2). PMID 11546643, 18195088. y+LAT1 and y+LAT2 transporters requires CD98 for sequesterization to the plasma membrane. Acts as an amino acid exchanger, with influx of neutral aminoa acids and efflux of cationic amino acid, requires Na+ for optimal activity. Can also operate with H+ in absence of Na+ (PMID: 11546643).
- L-argininium(1+) [extracellular space] + L-isoleucine [cytosol] → L-argininium(1+) [cytosol] + L-isoleucine [extracellular space]. Amino Acid-Polyamine-Organocation (APC) TCDB:2.A.3.8.15, encoded by SLC7A9. PMID 14770309, 14770310.
- H+ [extracellular space] + L-argininium(1+) [cytosol] + L-histidine [extracellular space] → H+ [cytosol] + L-argininium(1+) [extracellular space] + L-histidine [cytosol]. Transport of Histidine by y+LAT1 or y+LAT2 with co-transporter of h in small intestine and kidney, encoded by (SLC7A7 or SLC7A6) and (SLC3A2). PMID 11546643, 18195088. y+LAT1 and y+LAT2 transporters requires CD98 for sequesterization to the plasma membrane. Acts as an amino acid exchanger, with influx of neutral aminoa acids and efflux of cationic amino acid, requires Na+ for optimal activity. Can also operate with H+ in absence of Na+ (PMID: 11546643).
- 2 Sodium [extracellular space] + L-argininium(1+) [extracellular space] + Chloride [extracellular space] → 2 Sodium [cytosol] + L-argininium(1+) [cytosol] + Chloride [cytosol]. transport of L-Arginine into the intestinal cells by ATB0 transporter, encoded by SLC6A14. PMID 18195088. ATB0 is both sodium and chloride coupled, with reaction stoichiometry 2Na+:1cl:1amino acid. The transporter is localted in the intestine, has a broad substrate specificity (both neutral and cationic amino acids), but is not involved in the transport of aspartate, glutamate and proline (PMID:18195088).
- H+ [extracellular space] + L-argininium(1+) [cytosol] + L-leucine [extracellular space] → H+ [cytosol] + L-argininium(1+) [extracellular space] + L-leucine [cytosol]. transport of Leucine by y+LAT1 or y+LAT2 with co-transporter of h in small intestine and kidney, encoded by (SLC7A7 or SLC7A6) and (SLC3A2). PMID 11546643, 18195088. y+LAT1 and y+LAT2 transporters requires CD98 for sequesterization to the plasma membrane. Acts as an amino acid exchanger, with influx of neutral aminoa acids and efflux of cationic amino acid, requires Na+ for optimal activity. Can also operate with H+ in absence of Na+ (PMID: 11546643).
- L-leucine [extracellular space] ⇌ L-leucine [cytosol]. L-leucine transport via diffusion (extracellular to cytosol), encoded by (SLC43A1) or (SLC43A2). PMID 12930836, 14624363, 15659399.
- L-methionine [extracellular space] + L-leucine [cytosol] → L-methionine [cytosol] + L-leucine [extracellular space]. Methionine/Leucine exchange (Met in), encoded by SLC3A2 and SLC7A5. PMID 14770310. SAB  see PMID 14770310
- Sodium [extracellular space] + L-leucine [extracellular space] → Sodium [cytosol] + L-leucine [cytosol]. L-leucine transport in via sodium symport, encoded by (SLC38A1) or (SLC7A3) or (SLC3A2) or (SLC7A2) or (SLC7A1) or (SLC6A14) or (SLC38A4) or ((SLC6A19) and (CLTRN or ACE2)). PMID 10391915, 10891391, 11325958, 11342143, 11414754, 11591158, 11891586, 12049641, 1348489, 1376926, 14770310, 7534987, 8954799.
- Glycine [extracellular space] + L-leucine [cytosol] ⇌ Glycine [cytosol] + L-leucine [extracellular space]. Amino Acid-Polyamine-Organocation (APC) TCDB:2.A.3.8.1, encoded by SLC7A5. PMID 14770309, 14770310.
- L-cysteine [cytosol] + Glycine [extracellular space] ⇌ L-cysteine [extracellular space] + Glycine [cytosol]. L-cysteine/glycine reversible exchanger, encoded by (SLC3A2) and (SLC7A8) or (SLC3A2) and (SLC7A8) or (SLC7A10) and (SLC3A2). PMID 10734121, 10863037, 14770310. Merged CYSGLYexR and CYSGLYex - (May 2011) IT
- Sodium [extracellular space] + L-asparagine [cytosol] + L-cysteine [extracellular space] → Sodium [cytosol] + L-asparagine [extracellular space] + L-cysteine [cytosol]. L-cysteine/L-asparagine Na-dependent exchange (Cys-L in), encoded by SLC1A5. PMID 14530974. SAB  see Kanai and Hediger 2004 (2003), PMID 14530974
- Sodium [extracellular space] + L-asparagine [extracellular space] + L-cysteine [cytosol] → Sodium [cytosol] + L-asparagine [cytosol] + L-cysteine [extracellular space]. L-cysteine/L-asparagine Na-dependent exchange (Asn-L in), encoded by SLC1A5. PMID 14530974. SAB  see Kanai and Hediger 2004 (2003), PMID 14530974
- H+ [cytosol] + 2 Sodium [extracellular space] + L-asparagine [extracellular space] ⇌ H+ [extracellular space] + 2 Sodium [cytosol] + L-asparagine [cytosol]. Asparagine transport (Na, H coupled), encoded by (SLC38A5) or (SLC38A3). PMID 10823827, 12845534. SAB based om PMID 10823827
- Sodium [extracellular space] + L-asparagine [cytosol] + L-glutamine [extracellular space] → Sodium [cytosol] + L-asparagine [extracellular space] + L-glutamine [cytosol]. L-glutamine/L-asparagine Na-dependent exchange (Gln-L in), encoded by SLC1A5. PMID 14530974. SAB  see Kanai and Hediger 2004 (2003), PMID 14530974
- Sodium [extracellular space] + L-asparagine [extracellular space] + L-glutamine [cytosol] → Sodium [cytosol] + L-asparagine [cytosol] + L-glutamine [extracellular space]. L-glutamine/L-asparagine Na-dependent exchange (Asn-L in), encoded by SLC1A5. PMID 14530974. SAB  see Kanai and Hediger 2004 (2003), PMID 14530974
- Sodium [extracellular space] + L-asparagine [cytosol] + L-serine [extracellular space] → Sodium [cytosol] + L-asparagine [extracellular space] + L-serine [cytosol]. L-serine/L-asparagine Na-dependent exchange (Ser-L in), encoded by SLC1A5. PMID 14530974. SAB  see Kanai and Hediger 2004 (2003), PMID 14530974
- Sodium [extracellular space] + L-asparagine [extracellular space] + L-serine [cytosol] → Sodium [cytosol] + L-asparagine [cytosol] + L-serine [extracellular space]. L-serine/L-asparagine Na-dependent exchange (Asn-L in), encoded by SLC1A5. PMID 14530974. SAB  see Kanai and Hediger 2004 (2003), PMID 14530974
- Sodium [extracellular space] + L-asparagine [cytosol] + L-threonine [extracellular space] → Sodium [cytosol] + L-asparagine [extracellular space] + L-threonine [cytosol]. L-threonine/L-asparagine Na-dependent exchange (Thr-L in), encoded by SLC1A5. PMID 14530974. SAB  see Kanai and Hediger 2004 (2003), PMID 14530974
- Sodium [extracellular space] + L-asparagine [extracellular space] → Sodium [cytosol] + L-asparagine [cytosol]. L-asparagine transport in via sodium symport, encoded by (SLC38A1) or (SLC6A14) or (SLC38A2) or (SLC38A4) or ((SLC6A19) and (CLTRN or ACE2)). PMID 10747860, 10891391, 10930503, 11325958, 11342143, 11414754.
- L-asparagine [cytosol] + Glycine [extracellular space] ⇌ L-asparagine [extracellular space] + Glycine [cytosol]. Amino Acid-Polyamine-Organocation (APC) TCDB:2.A.3.8.1, encoded by SLC7A5. PMID 14770309, 14770310.
- Sodium [extracellular space] + L-asparagine [extracellular space] + L-threonine [cytosol] → Sodium [cytosol] + L-asparagine [cytosol] + L-threonine [extracellular space]. L-threonine/L-asparagine Na-dependent exchange (Asn-L in), encoded by SLC1A5. PMID 14530974. SAB  see Kanai and Hediger 2004 (2003), PMID 14530974
- L-asparagine [cytosol] + L-glutamine [extracellular space] ⇌ L-asparagine [extracellular space] + L-glutamine [cytosol]. Amino Acid-Polyamine-Organocation (APC) TCDB:2.A.3.8.1, encoded by SLC7A5. PMID 14770309, 14770310.
- L-asparagine [cytosol] + L-serine [extracellular space] ⇌ L-asparagine [extracellular space] + L-serine [cytosol]. Amino Acid-Polyamine-Organocation (APC) TCDB:2.A.3.8.1, encoded by SLC7A5. PMID 14770309, 14770310.
- L-asparagine [cytosol] + L-methionine [extracellular space] ⇌ L-asparagine [extracellular space] + L-methionine [cytosol]. Amino Acid-Polyamine-Organocation (APC) TCDB:2.A.3.8.1, encoded by SLC7A5. PMID 14770309, 14770310.
- L-asparagine [cytosol] + L-tryptophan [extracellular space] ⇌ L-asparagine [extracellular space] + L-tryptophan [cytosol]. Amino Acid-Polyamine-Organocation (APC) TCDB:2.A.3.8.1, encoded by SLC7A5. PMID 14770309, 14770310.
- L-asparagine [cytosol] + L-phenylalanine [extracellular space] ⇌ L-asparagine [extracellular space] + L-phenylalanine [cytosol]. Amino Acid-Polyamine-Organocation (APC) TCDB:2.A.3.8.1, encoded by SLC7A5. PMID 14770309, 14770310.
- L-asparagine [cytosol] + L-tyrosine [extracellular space] ⇌ L-asparagine [extracellular space] + L-tyrosine [cytosol]. Amino Acid-Polyamine-Organocation (APC) TCDB:2.A.3.8.1, encoded by SLC7A5. PMID 14770309, 14770310.
- L-asparagine [cytosol] + L-cysteine [extracellular space] ⇌ L-asparagine [extracellular space] + L-cysteine [cytosol]. Amino Acid-Polyamine-Organocation (APC) TCDB:2.A.3.8.1, encoded by SLC7A5. PMID 14770309, 14770310.
- L-asparagine [cytosol] + L-leucine [extracellular space] ⇌ L-asparagine [extracellular space] + L-leucine [cytosol]. Amino Acid-Polyamine-Organocation (APC) TCDB:2.A.3.8.1, encoded by SLC7A5. PMID 14770309, 14770310.
- L-asparagine [cytosol] + L-proline [extracellular space] ⇌ L-asparagine [extracellular space] + L-proline [cytosol]. Amino Acid-Polyamine-Organocation (APC) TCDB:2.A.3.8.1, encoded by SLC7A5. PMID 14770309, 14770310.
- L-asparagine [extracellular space] + L-valine [cytosol] ⇌ L-asparagine [cytosol] + L-valine [extracellular space]. Amino Acid-Polyamine-Organocation (APC) TCDB:2.A.3.8.1, encoded by SLC7A5. PMID 14770309, 14770310.
- L-asparagine [extracellular space] + L-threonine [cytosol] ⇌ L-asparagine [cytosol] + L-threonine [extracellular space]. Amino Acid-Polyamine-Organocation (APC) TCDB:2.A.3.8.1, encoded by SLC7A5. PMID 14770309, 14770310.
- L-asparagine [extracellular space] + L-homoserine [cytosol] ⇌ L-asparagine [cytosol] + L-homoserine [extracellular space]. Amino Acid-Polyamine-Organocation (APC) TCDB:2.A.3.8.1, encoded by SLC7A5. PMID 14770309, 14770310.
- L-asparagine [extracellular space] + L-isoleucine [cytosol] ⇌ L-asparagine [cytosol] + L-isoleucine [extracellular space]. Amino Acid-Polyamine-Organocation (APC) TCDB:2.A.3.8.1, encoded by SLC7A5. PMID 14770309, 14770310.
- Sodium [extracellular space] + L-asparagine [cytosol] + Glycine [extracellular space] → Sodium [cytosol] + L-asparagine [extracellular space] + Glycine [cytosol]. Y+LAT2 Utilized transport, encoded by SLC7A6. PMID 14770309, 14770310.
- Sodium [extracellular space] + L-asparagine [extracellular space] + Glycine [cytosol] → Sodium [cytosol] + L-asparagine [cytosol] + Glycine [extracellular space]. Y+LAT2 Utilized transport, encoded by SLC7A6. PMID 14770309, 14770310.
- Sodium [extracellular space] + L-asparagine [cytosol] + L-methionine [extracellular space] → Sodium [cytosol] + L-asparagine [extracellular space] + L-methionine [cytosol]. Y+LAT2 Utilized transport, encoded by SLC7A6. PMID 14770309, 14770310.
- Sodium [extracellular space] + L-asparagine [extracellular space] + L-methionine [cytosol] → Sodium [cytosol] + L-asparagine [cytosol] + L-methionine [extracellular space]. Y+LAT2 Utilized transport, encoded by SLC7A6. PMID 14770309, 14770310.
- Sodium [extracellular space] + L-asparagine [cytosol] + L-tryptophan [extracellular space] → Sodium [cytosol] + L-asparagine [extracellular space] + L-tryptophan [cytosol]. Y+LAT2 Utilized transport, encoded by SLC7A6. PMID 14770309, 14770310.
- Sodium [extracellular space] + L-asparagine [extracellular space] + L-tryptophan [cytosol] → Sodium [cytosol] + L-asparagine [cytosol] + L-tryptophan [extracellular space]. Y+LAT2 Utilized transport, encoded by SLC7A6. PMID 14770309, 14770310.
- Sodium [extracellular space] + L-asparagine [cytosol] + L-phenylalanine [extracellular space] → Sodium [cytosol] + L-asparagine [extracellular space] + L-phenylalanine [cytosol]. Y+LAT2 Utilized transport, encoded by SLC7A6. PMID 14770309, 14770310.
- Sodium [extracellular space] + L-asparagine [extracellular space] + L-phenylalanine [cytosol] → Sodium [cytosol] + L-asparagine [cytosol] + L-phenylalanine [extracellular space]. Y+LAT2 Utilized transport, encoded by SLC7A6. PMID 14770309, 14770310.
- Sodium [extracellular space] + L-asparagine [cytosol] + L-tyrosine [extracellular space] → Sodium [cytosol] + L-asparagine [extracellular space] + L-tyrosine [cytosol]. Y+LAT2 Utilized transport, encoded by SLC7A6. PMID 14770309, 14770310.
- Sodium [extracellular space] + L-asparagine [extracellular space] + L-tyrosine [cytosol] → Sodium [cytosol] + L-asparagine [cytosol] + L-tyrosine [extracellular space]. Y+LAT2 Utilized transport, encoded by SLC7A6. PMID 14770309, 14770310.
- Sodium [extracellular space] + L-asparagine [cytosol] + L-leucine [extracellular space] → Sodium [cytosol] + L-asparagine [extracellular space] + L-leucine [cytosol]. Y+LAT2 Utilized transport, encoded by SLC7A6. PMID 14770309, 14770310.
- Sodium [extracellular space] + L-asparagine [extracellular space] + L-leucine [cytosol] → Sodium [cytosol] + L-asparagine [cytosol] + L-leucine [extracellular space]. Y+LAT2 Utilized transport, encoded by SLC7A6. PMID 14770309, 14770310.
- Sodium [extracellular space] + L-asparagine [cytosol] + L-proline [extracellular space] → Sodium [cytosol] + L-asparagine [extracellular space] + L-proline [cytosol]. Y+LAT2 Utilized transport, encoded by SLC7A6. PMID 14770309, 14770310.
- Sodium [extracellular space] + L-asparagine [extracellular space] + L-proline [cytosol] → Sodium [cytosol] + L-asparagine [cytosol] + L-proline [extracellular space]. Y+LAT2 Utilized transport, encoded by SLC7A6. PMID 14770309, 14770310.
- Sodium [extracellular space] + L-asparagine [cytosol] + L-valine [extracellular space] → Sodium [cytosol] + L-asparagine [extracellular space] + L-valine [cytosol]. Y+LAT2 Utilized transport, encoded by SLC7A6. PMID 14770309, 14770310.
- Sodium [extracellular space] + L-asparagine [extracellular space] + L-valine [cytosol] → Sodium [cytosol] + L-asparagine [cytosol] + L-valine [extracellular space]. Y+LAT2 Utilized transport, encoded by SLC7A6. PMID 14770309, 14770310.
- Sodium [extracellular space] + L-asparagine [cytosol] + L-homoserine [extracellular space] → Sodium [cytosol] + L-asparagine [extracellular space] + L-homoserine [cytosol]. Y+LAT2 Utilized transport, encoded by SLC7A6. PMID 14770309, 14770310.
- Sodium [extracellular space] + L-asparagine [extracellular space] + L-homoserine [cytosol] → Sodium [cytosol] + L-asparagine [cytosol] + L-homoserine [extracellular space]. Y+LAT2 Utilized transport, encoded by SLC7A6. PMID 14770309, 14770310.
- Sodium [extracellular space] + L-asparagine [cytosol] + L-isoleucine [extracellular space] → Sodium [cytosol] + L-asparagine [extracellular space] + L-isoleucine [cytosol]. Y+LAT2 Utilized transport, encoded by SLC7A6. PMID 14770309, 14770310.
- Sodium [extracellular space] + L-asparagine [extracellular space] + L-isoleucine [cytosol] → Sodium [cytosol] + L-asparagine [cytosol] + L-isoleucine [extracellular space]. Y+LAT2 Utilized transport, encoded by SLC7A6. PMID 14770309, 14770310.
- L-asparagine [cytosol] + L-lysinium(1+) [extracellular space] → L-asparagine [extracellular space] + L-lysinium(1+) [cytosol]. Amino Acid-Polyamine-Organocation (APC) TCDB:2.A.3.8.15, encoded by SLC7A9. PMID 14770309, 14770310.
- Sodium [extracellular space] + L-asparagine [extracellular space] + L-lysinium(1+) [cytosol] → Sodium [cytosol] + L-asparagine [cytosol] + L-lysinium(1+) [extracellular space]. Y+LAT2 Utilized transport, encoded by SLC7A6. PMID 14770309, 14770310.
- L-asparagine [cytosol] + Ornithine [extracellular space] → Ornithine [cytosol] + L-asparagine [extracellular space]. Amino Acid-Polyamine-Organocation (APC) TCDB:2.A.3.8.15, encoded by SLC7A9. PMID 14770309, 14770310.
- Sodium [extracellular space] + Ornithine [cytosol] + L-asparagine [extracellular space] → Sodium [cytosol] + L-asparagine [cytosol] + Ornithine [extracellular space]. Y+LAT2 Utilized transport, encoded by SLC7A6. PMID 14770309, 14770310.
- L-asparagine [cytosol] + L-histidine [extracellular space] → L-asparagine [extracellular space] + L-histidine [cytosol]. Amino Acid-Polyamine-Organocation (APC) TCDB:2.A.3.8.15, encoded by SLC7A9. PMID 14770309, 14770310.
- Sodium [extracellular space] + L-asparagine [extracellular space] + L-histidine [cytosol] → Sodium [cytosol] + L-asparagine [cytosol] + L-histidine [extracellular space]. Y+LAT2 Utilized transport, encoded by SLC7A6. PMID 14770309, 14770310.
- L-asparagine [cytosol] + L-citrulline [extracellular space] → L-asparagine [extracellular space] + L-citrulline [cytosol]. Amino Acid-Polyamine-Organocation (APC) TCDB:2.A.3.8.15, encoded by SLC7A9. PMID 14770309, 14770310.
- Sodium [extracellular space] + L-asparagine [extracellular space] + L-citrulline [cytosol] → Sodium [cytosol] + L-asparagine [cytosol] + L-citrulline [extracellular space]. Y+LAT2 Utilized transport, encoded by SLC7A6. PMID 14770309, 14770310.
- L-asparagine [extracellular space] ⇌ L-asparagine [cytosol]. Major Facilitator(MFS) TCDB:2.A.1.44.1, encoded by SLC43A1. PMID 10049700, 10574970, 11389679, 11557028, 11564694, 12824232, 12930836, 14574404, 16288981, 911815.
- L-citrulline [cytosol] + L-histidine [extracellular space] ⇌ L-histidine [cytosol] + L-citrulline [extracellular space]. Y+LAT2 Utilized transport, encoded by SLC7A6. PMID 14770309, 14770310.
- Glycine [cytosol] + L-citrulline [extracellular space] → Glycine [extracellular space] + L-citrulline [cytosol]. Amino Acid-Polyamine-Organocation (APC) TCDB:2.A.3.8.15, encoded by SLC7A9. PMID 14770309, 14770310.
- Sodium [extracellular space] + Glycine [extracellular space] + L-citrulline [cytosol] → Sodium [cytosol] + Glycine [cytosol] + L-citrulline [extracellular space]. Y+LAT2 Utilized transport, encoded by SLC7A6. PMID 14770309, 14770310.
- L-glutamine [cytosol] + L-citrulline [extracellular space] → L-glutamine [extracellular space] + L-citrulline [cytosol]. Amino Acid-Polyamine-Organocation (APC) TCDB:2.A.3.8.15, encoded by SLC7A9. PMID 14770309, 14770310.
- Sodium [extracellular space] + L-glutamine [extracellular space] + L-citrulline [cytosol] → Sodium [cytosol] + L-glutamine [cytosol] + L-citrulline [extracellular space]. Y+LAT2 Utilized transport, encoded by SLC7A6. PMID 14770309, 14770310.
- L-serine [cytosol] + L-citrulline [extracellular space] → L-serine [extracellular space] + L-citrulline [cytosol]. Amino Acid-Polyamine-Organocation (APC) TCDB:2.A.3.8.15, encoded by SLC7A9. PMID 14770309, 14770310.
- Sodium [extracellular space] + L-serine [extracellular space] + L-citrulline [cytosol] → Sodium [cytosol] + L-serine [cytosol] + L-citrulline [extracellular space]. Y+LAT2 Utilized transport, encoded by SLC7A6. PMID 14770309, 14770310.
- L-methionine [cytosol] + L-citrulline [extracellular space] → L-citrulline [cytosol] + L-methionine [extracellular space]. Amino Acid-Polyamine-Organocation (APC) TCDB:2.A.3.8.15, encoded by SLC7A9. PMID 14770309, 14770310.
- Sodium [extracellular space] + L-citrulline [cytosol] + L-methionine [extracellular space] → Sodium [cytosol] + L-methionine [cytosol] + L-citrulline [extracellular space]. Y+LAT2 Utilized transport, encoded by SLC7A6. PMID 14770309, 14770310.
- L-tryptophan [cytosol] + L-citrulline [extracellular space] → L-citrulline [cytosol] + L-tryptophan [extracellular space]. Amino Acid-Polyamine-Organocation (APC) TCDB:2.A.3.8.15, encoded by SLC7A9. PMID 14770309, 14770310.
- Sodium [extracellular space] + L-citrulline [cytosol] + L-tryptophan [extracellular space] → Sodium [cytosol] + L-tryptophan [cytosol] + L-citrulline [extracellular space]. Y+LAT2 Utilized transport, encoded by SLC7A6. PMID 14770309, 14770310.
- L-phenylalanine [cytosol] + L-citrulline [extracellular space] → L-citrulline [cytosol] + L-phenylalanine [extracellular space]. Amino Acid-Polyamine-Organocation (APC) TCDB:2.A.3.8.15, encoded by SLC7A9. PMID 14770309, 14770310.
- Sodium [extracellular space] + L-citrulline [cytosol] + L-phenylalanine [extracellular space] → Sodium [cytosol] + L-phenylalanine [cytosol] + L-citrulline [extracellular space]. Y+LAT2 Utilized transport, encoded by SLC7A6. PMID 14770309, 14770310.
- L-tyrosine [cytosol] + L-citrulline [extracellular space] → L-citrulline [cytosol] + L-tyrosine [extracellular space]. Amino Acid-Polyamine-Organocation (APC) TCDB:2.A.3.8.15, encoded by SLC7A9. PMID 14770309, 14770310.
- Sodium [extracellular space] + L-citrulline [cytosol] + L-tyrosine [extracellular space] → Sodium [cytosol] + L-tyrosine [cytosol] + L-citrulline [extracellular space]. Y+LAT2 Utilized transport, encoded by SLC7A6. PMID 14770309, 14770310.
- L-cysteine [cytosol] + L-citrulline [extracellular space] → L-cysteine [extracellular space] + L-citrulline [cytosol]. Amino Acid-Polyamine-Organocation (APC) TCDB:2.A.3.8.15, encoded by SLC7A9. PMID 14770309, 14770310.
- Sodium [extracellular space] + L-cysteine [extracellular space] + L-citrulline [cytosol] → Sodium [cytosol] + L-cysteine [cytosol] + L-citrulline [extracellular space]. Y+LAT2 Utilized transport, encoded by SLC7A6. PMID 14770309, 14770310.
- L-leucine [cytosol] + L-citrulline [extracellular space] → L-citrulline [cytosol] + L-leucine [extracellular space]. Amino Acid-Polyamine-Organocation (APC) TCDB:2.A.3.8.15, encoded by SLC7A9. PMID 14770309, 14770310.
- Sodium [extracellular space] + L-citrulline [cytosol] + L-leucine [extracellular space] → Sodium [cytosol] + L-leucine [cytosol] + L-citrulline [extracellular space]. Y+LAT2 Utilized transport, encoded by SLC7A6. PMID 14770309, 14770310.
- L-proline [cytosol] + L-citrulline [extracellular space] → L-citrulline [cytosol] + L-proline [extracellular space]. Amino Acid-Polyamine-Organocation (APC) TCDB:2.A.3.8.15, encoded by SLC7A9. PMID 14770309, 14770310.
- Sodium [extracellular space] + L-citrulline [cytosol] + L-proline [extracellular space] → Sodium [cytosol] + L-proline [cytosol] + L-citrulline [extracellular space]. Y+LAT2 Utilized transport, encoded by SLC7A6. PMID 14770309, 14770310.
- L-citrulline [extracellular space] + L-valine [cytosol] → L-citrulline [cytosol] + L-valine [extracellular space]. Amino Acid-Polyamine-Organocation (APC) TCDB:2.A.3.8.15, encoded by SLC7A9. PMID 14770309, 14770310.
- Sodium [extracellular space] + L-citrulline [cytosol] + L-valine [extracellular space] → Sodium [cytosol] + L-citrulline [extracellular space] + L-valine [cytosol]. Y+LAT2 Utilized transport, encoded by SLC7A6. PMID 14770309, 14770310.
- L-threonine [cytosol] + L-citrulline [extracellular space] → L-threonine [extracellular space] + L-citrulline [cytosol]. Amino Acid-Polyamine-Organocation (APC) TCDB:2.A.3.8.15, encoded by SLC7A9. PMID 14770309, 14770310.
- Sodium [extracellular space] + L-threonine [extracellular space] + L-citrulline [cytosol] → Sodium [cytosol] + L-threonine [cytosol] + L-citrulline [extracellular space]. Y+LAT2 Utilized transport, encoded by SLC7A6. PMID 14770309, 14770310.
- L-homoserine [cytosol] + L-citrulline [extracellular space] → L-citrulline [cytosol] + L-homoserine [extracellular space]. Amino Acid-Polyamine-Organocation (APC) TCDB:2.A.3.8.15, encoded by SLC7A9. PMID 14770309, 14770310.
- Sodium [extracellular space] + L-citrulline [cytosol] + L-homoserine [extracellular space] → Sodium [cytosol] + L-homoserine [cytosol] + L-citrulline [extracellular space]. Y+LAT2 Utilized transport, encoded by SLC7A6. PMID 14770309, 14770310.
- L-isoleucine [cytosol] + L-citrulline [extracellular space] → L-citrulline [cytosol] + L-isoleucine [extracellular space]. Amino Acid-Polyamine-Organocation (APC) TCDB:2.A.3.8.15, encoded by SLC7A9. PMID 14770309, 14770310.
- Sodium [extracellular space] + L-citrulline [cytosol] + L-isoleucine [extracellular space] → Sodium [cytosol] + L-isoleucine [cytosol] + L-citrulline [extracellular space]. Y+LAT2 Utilized transport, encoded by SLC7A6. PMID 14770309, 14770310.
- L-isoleucine [extracellular space] ⇌ L-isoleucine [cytosol]. L-isoleucine transport via diffusion (extracellular to cytosol), encoded by (SLC43A1) or (SLC43A2). PMID 12930836, 14624363, 15659399.
- Glycine [extracellular space] + L-isoleucine [cytosol] ⇌ Glycine [cytosol] + L-isoleucine [extracellular space]. Amino Acid-Polyamine-Organocation (APC) TCDB:2.A.3.8.1, encoded by SLC7A5. PMID 14770309, 14770310.
- H+ [extracellular space] + Glycine [extracellular space] ⇌ H+ [cytosol] + Glycine [cytosol]. glycine reversible transport via proton symport, encoded by SLC36A2 or SLC36A1. PMID 11390972, 11959859.
- H2O [cytosol] + ATP [cytosol] + Glycine [cytosol] → ADP [cytosol] + H+ [cytosol] + phosphate [cytosol] + Glycine [extracellular space]. Glycine secretion via secretory vesicle (ATP driven), encoded by SLC32A1. PMID 12750892, 15383652. SAB This reaction represents the ATP driven secretion of glu from the cell.  It leaves out the vesicle because a compartment is not available for that. ATP demand is not known for sure stoichiometrically, but 1:1 H coupling ratio is assumed, which could translate to 3 gly/ATP.
- Sodium [extracellular space] + Glycine [extracellular space] → Sodium [cytosol] + Glycine [cytosol]. glycine transport via sodium symport, encoded by (SLC38A1) or (SLC6A14) or (SLC38A2) or (SLC38A4) or ((SLC6A19) and (CLTRN or ACE2)). PMID 10747860, 10891391, 10930503, 11325958, 11342143, 11414754. SAB irreversible
- Glycine [cytosol] + D-serine [extracellular space] ⇌ Glycine [extracellular space] + D-serine [cytosol]. D-Serine/Glycine reversible exchange, encoded by (SLC7A10) and (SLC3A2). PMID 10734121, 10863037, 14770310.
- Glycine [cytosol] + L-serine [extracellular space] ⇌ Glycine [extracellular space] + L-serine [cytosol]. L-Serine/Glycine reversible exchange, encoded by (SLC7A10) and (SLC3A2). PMID 10734121, 10863037, 14770310.
- Glycine [cytosol] + L-threonine [extracellular space] ⇌ Glycine [extracellular space] + L-threonine [cytosol]. L-threonine/glycine reversible exchange, encoded by (SLC7A10) and (SLC3A2). PMID 10734121, 10863037, 14770310.
- L-glutamine [cytosol] + Glycine [extracellular space] ⇌ L-glutamine [extracellular space] + Glycine [cytosol]. Amino Acid-Polyamine-Organocation (APC) TCDB:2.A.3.8.1, encoded by SLC7A5. PMID 14770309, 14770310.
- L-cysteine [extracellular space] + L-glutamine [cytosol] ⇌ L-cysteine [cytosol] + L-glutamine [extracellular space]. L-cysteine/L-glutamine reversible exchanger, encoded by (SLC3A2) and (SLC7A10) or (SLC7A5) and (SLC3A2). PMID 10734121, 10863037, 14770310.
- L-cysteine [extracellular space] ⇌ L-cysteine [cytosol]. L-cysteine transport via diffusion (extracellular to cytosol), encoded by SLC43A2. PMID 14624363, 15659399.
- Sodium [extracellular space] + L-cysteine [cytosol] + L-glutamine [extracellular space] → Sodium [cytosol] + L-cysteine [extracellular space] + L-glutamine [cytosol]. L-cysteine/L-glutamine Na-dependent exchange (Gln-L in), encoded by SLC1A5. PMID 14530974. SAB  see Kanai and Hediger 2004 (2003), PMID 14530974
- Sodium [extracellular space] + L-cysteine [extracellular space] + L-glutamine [cytosol] → Sodium [cytosol] + L-cysteine [cytosol] + L-glutamine [extracellular space]. L-cysteine/L-glutamine Na-dependent exchange (Cys-L in), encoded by SLC1A5. PMID 14530974. SAB  see Kanai and Hediger 2004 (2003), PMID 14530974
- Sodium [extracellular space] + L-cysteine [cytosol] + L-serine [extracellular space] → Sodium [cytosol] + L-cysteine [extracellular space] + L-serine [cytosol]. L-serine/L-cysteine Na-dependent exchange (Ser-L in), encoded by (SLC1A4) or (SLC1A5). PMID 14530974. SAB  see Kanai and Hediger 2004 (2003), PMID 14530974
- Sodium [extracellular space] + L-cysteine [extracellular space] + L-serine [cytosol] → Sodium [cytosol] + L-cysteine [cytosol] + L-serine [extracellular space]. L-serine/L-cysteine Na-dependent exchange (Cys-L in), encoded by (SLC1A4) or (SLC1A5). PMID 14530974. SAB  see Kanai and Hediger 2004 (2003), PMID 14530974
- Sodium [extracellular space] + L-cysteine [cytosol] + L-threonine [extracellular space] → Sodium [cytosol] + L-cysteine [extracellular space] + L-threonine [cytosol]. L-cysteine/L-threonine Na-dependent exchange (Thr-L in), encoded by (SLC1A4) or (SLC1A5). PMID 14530974. SAB  see Kanai and Hediger 2004 (2003), PMID 14530974
- Sodium [extracellular space] + L-cysteine [extracellular space] → Sodium [cytosol] + L-cysteine [cytosol]. L-cysteine reversible transport via sodium symport, encoded by (SLC6A14) or (SLC38A2) or ((SLC6A19) and (CLTRN or ACE2)). PMID 11133652, 12719981.
- L-cysteine [cytosol] + L-serine [extracellular space] ⇌ L-cysteine [extracellular space] + L-serine [cytosol]. Amino Acid-Polyamine-Organocation (APC) TCDB:2.A.3.8.1, encoded by SLC7A5. PMID 14770309, 14770310.
- Sodium [extracellular space] + L-cysteine [extracellular space] + L-threonine [cytosol] → Sodium [cytosol] + L-cysteine [cytosol] + L-threonine [extracellular space]. L-cysteine/L-threonine Na-dependent exchange (Cys-L in), encoded by (SLC1A4) or (SLC1A5). PMID 14530974. SAB  see Kanai and Hediger 2004 (2003), PMID 14530974
- L-cysteine [cytosol] + L-methionine [extracellular space] ⇌ L-cysteine [extracellular space] + L-methionine [cytosol]. Amino Acid-Polyamine-Organocation (APC) TCDB:2.A.3.8.1, encoded by SLC7A5. PMID 14770309, 14770310.
- L-cysteine [cytosol] + L-tryptophan [extracellular space] ⇌ L-cysteine [extracellular space] + L-tryptophan [cytosol]. Amino Acid-Polyamine-Organocation (APC) TCDB:2.A.3.8.1, encoded by SLC7A5. PMID 14770309, 14770310.
- L-cysteine [cytosol] + L-phenylalanine [extracellular space] ⇌ L-cysteine [extracellular space] + L-phenylalanine [cytosol]. Amino Acid-Polyamine-Organocation (APC) TCDB:2.A.3.8.1, encoded by SLC7A5. PMID 14770309, 14770310.
- L-cysteine [cytosol] + L-tyrosine [extracellular space] ⇌ L-cysteine [extracellular space] + L-tyrosine [cytosol]. Amino Acid-Polyamine-Organocation (APC) TCDB:2.A.3.8.1, encoded by SLC7A5. PMID 14770309, 14770310.
- L-cysteine [extracellular space] + L-leucine [cytosol] ⇌ L-cysteine [cytosol] + L-leucine [extracellular space]. Amino Acid-Polyamine-Organocation (APC) TCDB:2.A.3.8.1, encoded by SLC7A5. PMID 14770309, 14770310.
- L-cysteine [extracellular space] + L-proline [cytosol] ⇌ L-cysteine [cytosol] + L-proline [extracellular space]. Amino Acid-Polyamine-Organocation (APC) TCDB:2.A.3.8.1, encoded by SLC7A5. PMID 14770309, 14770310.
- L-cysteine [extracellular space] + L-valine [cytosol] ⇌ L-cysteine [cytosol] + L-valine [extracellular space]. Amino Acid-Polyamine-Organocation (APC) TCDB:2.A.3.8.1, encoded by SLC7A5. PMID 14770309, 14770310.
- L-cysteine [extracellular space] + L-threonine [cytosol] ⇌ L-cysteine [cytosol] + L-threonine [extracellular space]. Amino Acid-Polyamine-Organocation (APC) TCDB:2.A.3.8.1, encoded by SLC7A5. PMID 14770309, 14770310.
- L-cysteine [extracellular space] + L-homoserine [cytosol] ⇌ L-cysteine [cytosol] + L-homoserine [extracellular space]. Amino Acid-Polyamine-Organocation (APC) TCDB:2.A.3.8.1, encoded by SLC7A5. PMID 14770309, 14770310.
- L-cysteine [extracellular space] + L-isoleucine [cytosol] ⇌ L-cysteine [cytosol] + L-isoleucine [extracellular space]. Amino Acid-Polyamine-Organocation (APC) TCDB:2.A.3.8.1, encoded by SLC7A5. PMID 14770309, 14770310.
- Sodium [extracellular space] + L-cysteine [cytosol] + Glycine [extracellular space] → Sodium [cytosol] + L-cysteine [extracellular space] + Glycine [cytosol]. Y+LAT2 Utilized transport, encoded by SLC7A6. PMID 14770309, 14770310.
- Sodium [extracellular space] + L-cysteine [extracellular space] + Glycine [cytosol] → Sodium [cytosol] + L-cysteine [cytosol] + Glycine [extracellular space]. Y+LAT2 Utilized transport, encoded by SLC7A6. PMID 14770309, 14770310.
- Sodium [extracellular space] + L-cysteine [cytosol] + L-methionine [extracellular space] → Sodium [cytosol] + L-cysteine [extracellular space] + L-methionine [cytosol]. Y+LAT2 Utilized transport, encoded by SLC7A6. PMID 14770309, 14770310.
- Sodium [extracellular space] + L-cysteine [extracellular space] + L-methionine [cytosol] → Sodium [cytosol] + L-cysteine [cytosol] + L-methionine [extracellular space]. Y+LAT2 Utilized transport, encoded by SLC7A6. PMID 14770309, 14770310.
- Sodium [extracellular space] + L-cysteine [cytosol] + L-tryptophan [extracellular space] → Sodium [cytosol] + L-cysteine [extracellular space] + L-tryptophan [cytosol]. Y+LAT2 Utilized transport, encoded by SLC7A6. PMID 14770309, 14770310.
- Sodium [extracellular space] + L-cysteine [extracellular space] + L-tryptophan [cytosol] → Sodium [cytosol] + L-cysteine [cytosol] + L-tryptophan [extracellular space]. Y+LAT2 Utilized transport, encoded by SLC7A6. PMID 14770309, 14770310.
- Sodium [extracellular space] + L-cysteine [cytosol] + L-phenylalanine [extracellular space] → Sodium [cytosol] + L-cysteine [extracellular space] + L-phenylalanine [cytosol]. Y+LAT2 Utilized transport, encoded by SLC7A6. PMID 14770309, 14770310.
- Sodium [extracellular space] + L-cysteine [extracellular space] + L-phenylalanine [cytosol] → Sodium [cytosol] + L-cysteine [cytosol] + L-phenylalanine [extracellular space]. Y+LAT2 Utilized transport, encoded by SLC7A6. PMID 14770309, 14770310.
- Sodium [extracellular space] + L-cysteine [cytosol] + L-tyrosine [extracellular space] → Sodium [cytosol] + L-cysteine [extracellular space] + L-tyrosine [cytosol]. Y+LAT2 Utilized transport, encoded by SLC7A6. PMID 14770309, 14770310.
- Sodium [extracellular space] + L-cysteine [extracellular space] + L-tyrosine [cytosol] → Sodium [cytosol] + L-cysteine [cytosol] + L-tyrosine [extracellular space]. Y+LAT2 Utilized transport, encoded by SLC7A6. PMID 14770309, 14770310.
- Sodium [extracellular space] + L-cysteine [cytosol] + L-leucine [extracellular space] → Sodium [cytosol] + L-cysteine [extracellular space] + L-leucine [cytosol]. Y+LAT2 Utilized transport, encoded by SLC7A6. PMID 14770309, 14770310.
- Sodium [extracellular space] + L-cysteine [extracellular space] + L-leucine [cytosol] → Sodium [cytosol] + L-cysteine [cytosol] + L-leucine [extracellular space]. Y+LAT2 Utilized transport, encoded by SLC7A6. PMID 14770309, 14770310.
- Sodium [extracellular space] + L-cysteine [cytosol] + L-proline [extracellular space] → Sodium [cytosol] + L-cysteine [extracellular space] + L-proline [cytosol]. Y+LAT2 Utilized transport, encoded by SLC7A6. PMID 14770309, 14770310.
- Sodium [extracellular space] + L-cysteine [extracellular space] + L-proline [cytosol] → Sodium [cytosol] + L-cysteine [cytosol] + L-proline [extracellular space]. Y+LAT2 Utilized transport, encoded by SLC7A6. PMID 14770309, 14770310.
- Sodium [extracellular space] + L-cysteine [cytosol] + L-valine [extracellular space] → Sodium [cytosol] + L-cysteine [extracellular space] + L-valine [cytosol]. Y+LAT2 Utilized transport, encoded by SLC7A6. PMID 14770309, 14770310.
- Sodium [extracellular space] + L-cysteine [extracellular space] + L-valine [cytosol] → Sodium [cytosol] + L-cysteine [cytosol] + L-valine [extracellular space]. Y+LAT2 Utilized transport, encoded by SLC7A6. PMID 14770309, 14770310.
- Sodium [extracellular space] + L-cysteine [cytosol] + L-homoserine [extracellular space] → Sodium [cytosol] + L-cysteine [extracellular space] + L-homoserine [cytosol]. Y+LAT2 Utilized transport, encoded by SLC7A6. PMID 14770309, 14770310.
- Sodium [extracellular space] + L-cysteine [extracellular space] + L-homoserine [cytosol] → Sodium [cytosol] + L-cysteine [cytosol] + L-homoserine [extracellular space]. Y+LAT2 Utilized transport, encoded by SLC7A6. PMID 14770309, 14770310.